Curated chemical-gene interactions, Comparative Toxicogenomics Database
Organism: Drosophila melanogaster

The compound results in increased expression of mRNA:
- aay, Acox57D-p, alpha-Est10, Cth, Cyp303a1, Cyp4d2, Cyp4p2, Cyp6a20, Cyp6t3, drd, Gadd45, Gart, Gclc, GIIIspla2, GstD3, GstE6, GstE7, JhI-26, Keap1, lin-28, Lsp2, snoRNA:M, Mal-B1, Mdr50, mdy, MRP, MsrA, Obp56e, Odc2, out, Paics, Pepck1, PGRP-LB, rdgB, Reg-2, Sam-S, smp-30, Smvt, sro, Thor, tobi, Ugt302E1, Ugt37B1, Ugt37C2, Ugt37E1, Uro (PMID 21896655)
- Cyp12a5, Cyp12b2, Cyp12c1, Cyp28a5, Cyp4ae1, Cyp4e3, Cyp4p1, Cyp6a9, Cyp6d4, Cyp9b1, GstD1, GstD10, GstD4, GstD5, GstE1, GstE3, GstE8 (PMID 17098168)
- Cyp12d1-d, Cyp18a1, Cyp4d14, Cyp4e2, Cyp6a17, Cyp6a23, Cyp6d5, Cyp6w1, Cyp9b2, Cyt-b5, GstD7, Yp1, Yp2, Yp3 (PMID 16876710)
- Cyp12a4, Cyp12d1-p, Cyp6a2, Cyp6a21, Cyp6a8, Cyp6g1, GstD2, TotA, TotC, TotM (PMID 16814731)
- Amy-p, Cyt-b5-r, GstD6, GstD9, Jheh1, Jheh2, Ugt35C1 (PMID 16907832)

The compound results in decreased expression of mRNA:
- ACC, AcCoAS, Act88F, Alp4, ATPCL, AttA, AttB, C1GalTA, cbt, Cp19, Cpr100A, Cpr49Ab, Cpr49Ad, cwo, Cyp313a1, Cyp4aa1, Cyp4g1, Desat1, dmGlut, Drsl1, dsx, e, Ect3, eloF, fj, fln, Fuca, fusl, GNBP3, Gpdh1, Grd, Gs2, Hml, Hydr1, in, Invadolysin, iotaTry, Ipp, Ir31a, Ir52b, Irk1, Jhe, jub, Karl, lectin-24Db, lectin-33A, Lrt, Lsd-1, LysS, mAcon1, Mf, mol, Mos, mthl2, MtnC, Myo61F, nAChRbeta3, mt:ND5, ninaD, Npc2d, NtR, Obp57a, obst-A, obst-B, Or45b, Ork1, Osi8, PGRP-SB1, PK1-R, Ppn, PPO1, pst, r-l, Rnp4F, rumi, Ser6, Ser8, Snmp1, Strn-Mlck, sug, Tep1, Toll-9, trk, verm, vvl, yellow-f (PMID 21896655)
- alpha-Est3, alphaTub84D, Cyp317a1, Cyp4d21, Cyt-b5, RpL35A (PMID 16876710)

The compound results in increased expression of protein:
- Amy-p, Cyp12d1-d, Cyp4d14, Cyp6a2, Cyp6a8, Cyp6d5, Cyp6w1, Cyt-b5-r, GstD4, GstD6, GstD7, GstD9, Jheh1, Jheh2, Ugt35C1 (PMID 16907832)
- GstD1, GstD2, GstE3, GstE6, GstE7, GstE9 (PMID 17907271)

The compound results in decreased expression of protein:
- GstS1 (PMID 17907271)

Interactions in context:
- CNC protein alternative form affects the reaction [the compound results in increased expression of CYP6A2 mRNA] (PMID 21896655)
- CNC protein alternative form affects the reaction [the compound results in increased expression of CYP6A8 mRNA] (PMID 21896655)
- CNC protein alternative form affects the reaction [the compound results in increased expression of GSTD2 mRNA] (PMID 21896655)
- CNC protein alternative form affects the reaction [the compound results in increased expression of GSTD7 mRNA] (PMID 21896655)
- CNC protein alternative form affects the reaction [the compound results in increased expression of JHEH1 mRNA] (PMID 21896655)
- KEAP1 protein affects the reaction [the compound results in increased expression of CYP6A2 mRNA] (PMID 21896655)
- KEAP1 protein affects the reaction [the compound results in increased expression of CYP6A8 mRNA] (PMID 21896655)
- KEAP1 protein affects the reaction [the compound results in increased expression of GSTD2 mRNA] (PMID 21896655)
- KEAP1 protein affects the reaction [the compound results in increased expression of GSTD7 mRNA] (PMID 21896655)
- HR96 protein affects the susceptibility to the compound (PMID 16814731)
- KEAP1 protein affects the reaction [the compound results in increased expression of JHEH1 mRNA] (PMID 21896655)

Compound: Phenobarbital (MeSH D010634)
